Dinoprostone (cpd00454) in ModelSEED biochemistry

formula C20H31O5, charge -1, mass 351.0; SMILES CCCCC[C@H](O)/C=C/[C@H]1[C@H](O)CC(=O)[C@@H]1C/C=C\CCCC(=O)[O-]; InChIKey XEYBRNLFEZDVAW-ARSRFYASSA-M

Synonyms: (5Z,13E)-(15S)-11,15-dihydroxy-9-oxoprosta-5,13-dienoate; (5Z,13E)-(15S)-11alpha,15-Dihydroxy-9-oxoprost-13-enoate; (5Z,13E)-(15S)-11alpha,15-Dihydroxy-9-oxoprosta-5,13-dienoate; (5Z,13E)-(15S)-11alpha,15-dihydroxy-9-oxoprosta-5,13-dienoate; (5Z,13E)-(15S)-11alpha15-Dihydroxy-9-oxoprost-13-enoate; (5Z,13E)-(15S)-11alpha15-dihydroxy-9-oxoprost-13-enoate; (5Z,13E,15S)-11alpha,15-dihydroxy-9-oxoprosta-5,13-dien-1-oate; PGE2

KEGG C00584; MetaCyc 5Z13E-15S-1115-DIHYDROXY-9-OXOPROS; ChEBI 606564; BiGG prostge2

Formed in:
- Prostaglandin H2 => Dinoprostone (rxn01622, EC 5.3.99.3)
- NADP + PGF2a <=> NADPH + H+ + Dinoprostone (rxn01881, EC 1.1.1.184, 1.1.1.189)
- Dinoprostone [inside] <=> Dinoprostone [outside] (rxn31830)
- H2O + prostaglandin E2 1-glyceryl ester => H+ + Glycerol + Dinoprostone (rxn52593)
- H2O + 2-(prostaglandin E2)-sn-glycero-3-phosphocholine => H+ + Dinoprostone + Glycerophosphocholine (rxn53549)
- H2O + 2-(prostaglandin E2)-sn-glycero-3-phosphoethanolamine => H+ + Dinoprostone + Glycerophosphoethanolamine (rxn53552)
- H2O [inside] + ATP [inside] + Dinoprostone [inside] => ADP [inside] + Phosphate [inside] + H+ [inside] + Dinoprostone [outside] (rxn56079)
Consumed in:
- NAD + Dinoprostone <=> NADH + H+ + (5Z,13E)-11alpha-Hydroxy-9,15-dioxoprost-13-enoate (rxn01880, EC 1.1.1.141)
- Dinoprostone => H2O + PGA2 (rxn01882)
- NADPH + H+ + Dinoprostone <=> NADP + Prostaglandin F2alpha (rxn31369, EC 1.1.1.184)
- O2 + Dinoprostone + reduced [NADPH--hemoprotein reductase] <=> H2O + H+ + 20-hydroxy prostaglandin E2 + oxidized [NADPH--hemoprotein reductase] (rxn53319)
- NADP + Dinoprostone <=> NADPH + H+ + (5Z,13E)-11alpha-Hydroxy-9,15-dioxoprost-13-enoate (rxn55472)
- O2 + Dinoprostone + Reduced flavin <=> H2O + H+ + Flavin + 20-hydroxy prostaglandin E2 (rxn58295)
- NADP + Dinoprostone <=> NADPH + 2 H+ + prostaglandin K2 (rxn58689)
- Dinoprostone => tetranor-PGEM (rxn59434)
- Dinoprostone <=> 11-epi-prostaglandin E2 (rxn60575)